GLUL gene knockdown and restricted glucose level show synergistic inhibitory effect on the luminal subtype breast cancer MCF7 cells’ proliferation and metastasis
GLUL gene knockdown and restricted glucose level show synergistic inhibitory effect on the luminal subtype breast cancer MCF7 cells’ proliferation and metastasis. Arezu Karimpur Zahmatkesh, et al. EXCLI J. 2023;22:847-861. PMC10539544, F1

Graphical abstract. This schematic image indicates a possible involved pathway in the current study. Based on our analysis, low quantities of glucose mitigate glycolysis inhibitor and cause increased ROS. Also, GLUL repression down-regulates GST3M, a glutathione transferase. Therefore, ROS molecules accumulated and can harm the cells. As well as the Bax gene, a proapoptotic gene, up-regulates in the result of GLUL knockdown, possibly because of mTOR/ AKT pathway suppression (Т: inhibitory path, ↑: promoting path).

Candidate Homo sapiens genes, from OCR of the figure and alias matching: BAX, SLC1A5, SLC38A1, GLA, GLS, GLUL
